Automatic matches of the figure's words to Mus musculus gene names (unchecked): Apk, Stat3, Relb

Caption: Inflammation and myogenesis. While multiple cytokines are involved in coordinating the myogenic response to injury, major regulators include IL-6, TNFα, and TWEAK. High concentrations of these cytokines signaling via STAT3 and the classical NF-κB pathway (p50/p65 heterodimer) stimulate myoblast proliferation but inhibit subsequent differentiation through the degradation and destabilization of the myogenic regulatory factors MyoD and myogenin. Low concentrations of IL-6, TNFα, and TWEAK signaling through p38MAPK and the alternative NF-κB pathway (p52/RelB heterodimer) are necessary to facilitate later stages of myogenesis by stimulating myoblast differentiation and fusion. IL-6, interleukin-6; NF-κB, nuclear factor-κB; p38 MAPK, p38 mitogen-activated protein kinase; STAT3, signal transducer and activator of transcription 3; TNFα, tumor necrosis factor-α; TWEAK, TNF-like weak inducer of apoptosis.
Paper: Divergent Roles of Inflammation in Skeletal Muscle Recovery From Injury. Emily E. Howard, et al. Front Physiol. 2020;11:87. PMC7031348, F1
Pathway figure: Inflammation and myogenesis
